Automatic matches of the figure's words to Homo sapiens gene names (unchecked): SOCS1, JAK1, STAT1

Caption: Blue arrows denote positive effect while red arrows denote negative effect. Upon encounter with cancer cell CAFs activate the IFNβ pathway which limits cancer cells' migration. When mutant p53 is present in the cancer cells, this pathway is moderated via SOCS1 mediated inhibition of STAT1 phosphorylation. IFNβ is able to reduce mutant p53 RNA levels by attenuating the expression of mutant p53 RNA stabilizer WIG1.
Paper: Mutant p53 Attenuates the Anti-Tumorigenic Activity of Fibroblasts-Secreted Interferon Beta. Shalom Madar, et al. PLoS One. 2013;8(4):e61353. PMC3632588, Figure 6
Pathway figure: Mutant p53 Attenuates the Anti-Tumorigenic Activity of Fibroblasts-Secreted Interferon Beta
